Reaction: H2O + beta-D-Galactosyl-1,4-beta-D-glucosylceramide <-> beta-D-Galactose + Glucosylceramide (SABIO-RK)